Relations of Homo sapiens LINC00928 in Comparative Toxicogenomics Database, through Pathway Commons

LINC00928 is affected by acrylamide [PMID 32763439]; benzo[a]pyrene [PMID 27901495].